MNXR166146: nitrogenase

Reaction: 8 oxidized [2Fe-2S]-[ferredoxin] (MNXM1089881) + H2 (MNXM1108018) + 16 ADP (MNXM40333) + 2 NH4(+) (MNXM729302) + 16 phosphate (MNXM9) = 8 reduced [2Fe-2S]-[ferredoxin] (MNXM1089882) + 16 ATP (MNXM3) + N2 (MNXM51036) + 16 H2O (WATER)
Not balanced or not checked.
Compounds:
- oxidized [2Fe-2S]-[ferredoxin] (MNXM1089881; rheaG:10000)
- H2 (MNXM1108018; chebi:18276), H2, charge 0, SMILES [H][H]
- ADP (MNXM40333; chebi:456216), C10H12N5O10P2, charge -3, SMILES NC1=NC=NC2=C1N=CN2[C@@H]1O[C@H](COP(=O)([O-])OP(=O)([O-])[O-])[C@@H](O)[C@H]1O
- NH4(+) (MNXM729302; chebi:28938), H4N, charge 1, SMILES [H][N+]([H])([H])[H]
- phosphate (MNXM9; chebi:43474), HO4P, charge -2, SMILES [H]OP(=O)([O-])[O-]
- reduced [2Fe-2S]-[ferredoxin] (MNXM1089882; rheaG:10001)
- ATP (MNXM3; chebi:30616), C10H12N5O13P3, charge -4, SMILES NC1=NC=NC2=C1N=CN2[C@@H]1O[C@H](COP(=O)([O-])OP(=O)([O-])OP(=O)([O-])[O-])[C@@H](O)[C@H]1O
- N2 (MNXM51036; chebi:17997), N2, charge 0, SMILES N#N
- H2O (WATER; mnx:WATER), H2O, charge 0, SMILES [H]O[H]
EC numbers: 1.18.6.1 (nitrogenase)

The same reaction in each source database:
- Rhea 21448: N2 + 8 reduced [2Fe-2S]-[ferredoxin] + 16 ATP + 16 H2O = H2 + 8 oxidized [2Fe-2S]-[ferredoxin] + 2 NH4(+) + 16 ADP + 16 phosphate + 6 H(+)
